Relationship between IL-17A and astrocytes
Interleukin-17A: The Key Cytokine in Neurodegenerative Diseases. Junjue Chen, et al. Front Aging Neurosci. 2020;12:566922. PMC7550684, F3

The relationship between IL-17A and astrocytes. In astrocytes, IL-17A induces expression of macrophage inflammatory protein-α (MIP-1α) through Src/MAPK/PI3K/NF-KB pathways (Yi et al., ). IL-17A enhances the excitotoxicity of glutamate by reducing the ability of astrocyte to absorb and transform glutamate (Kostic et al., ). In EAE mice, IL-17A triggers the downregulation of miR-497, thereby upregulating the hypoxia-inducible factor-1α (HIF-1α) transcription factor in astrocytes as well as IL-1β and IL-6 secretion by astrocytes. MiR-409-3p and MiR-1896 are involved in the process of IL-17A-mediated secretion of inflammatory cytokines by astrocytes by targeting the SOCS3/STAT3 signaling pathway in EAE mice. Under IL-17A stimulation, miR-873 participates in inflammatory cytokine production in astrocytes through the A20/NF-KB pathway in EAE mice (Liu X. et al., ; Shan et al., ; Liu X. et al., ). In EAE mice, proinflammatory gene expression induced by IL-17A is diminished through the abrogation of p38α in astrocytes, which was via the defective activation of MAPK-activated protein kinase 2 (Huang et al., ).

Possible Homo sapiens genes, matched automatically to the figure's text: IL1B, MIR409, STAT3, SOCS3
